a beta-D-glucosyl-(1<->1')-N-acylsphing-4-enine(out) + ATP + H2O = a beta-D-glucosyl-(1<->1')-N-acylsphing-4-enine(in) + ADP + phosphate + H(+)
Rhea reaction RHEA:66036

Left side:
- a beta-D-glucosyl-(1<->1')-N-acylsphing-4-enine [β-D-glucosyl-N-acylsphingosine] (outside): CHEBI:22801; formula C25H46NO8R, charge 0; SMILES *C(=O)N[C@@H](CO[C@@H]1O[C@H](CO)[C@@H](O)[C@H](O)[C@H]1O)[C@H](O)/C=C/CCCCCCCCCCCCC
- ATP [ATP(4−)]: CHEBI:30616; formula C10H12N5O13P3, charge -4; SMILES Nc1ncnc2c1ncn2[C@@H]1O[C@H](COP(=O)([O-])OP(=O)([O-])OP(=O)([O-])[O-])[C@@H](O)[C@H]1O
- H2O [water]: CHEBI:15377; formula H2O, charge 0; SMILES O
Right side:
- a beta-D-glucosyl-(1<->1')-N-acylsphing-4-enine [β-D-glucosyl-N-acylsphingosine] (inside): CHEBI:22801; formula C25H46NO8R, charge 0; SMILES *C(=O)N[C@@H](CO[C@@H]1O[C@H](CO)[C@@H](O)[C@H](O)[C@H]1O)[C@H](O)/C=C/CCCCCCCCCCCCC
- ADP [ADP(3−)]: CHEBI:456216; formula C10H12N5O10P2, charge -3; SMILES Nc1ncnc2c1ncn2[C@@H]1O[C@H](COP(=O)([O-])OP(=O)([O-])[O-])[C@@H](O)[C@H]1O
- phosphate [hydrogenphosphate]: CHEBI:43474; formula HO4P, charge -2; SMILES O=P([O-])([O-])O
- H(+) [hydron]: CHEBI:15378; formula H, charge 1; SMILES [H+]
Reaction SMILES (left to right): *C(=O)N[C@@H](CO[C@@H]1O[C@H](CO)[C@@H](O)[C@H](O)[C@H]1O)[C@H](O)/C=C/CCCCCCCCCCCCC.NC1=NC=NC2=C1N=CN2[C@@H]1O[C@H](COP(=O)([O-])OP(=O)([O-])OP(=O)([O-])[O-])[C@@H](O)[C@H]1O.[H]O[H]>>*C(=O)N[C@@H](CO[C@@H]1O[C@H](CO)[C@@H](O)[C@H](O)[C@H]1O)[C@H](O)/C=C/CCCCCCCCCCCCC.NC1=NC=NC2=C1N=CN2[C@@H]1O[C@H](COP(=O)([O-])OP(=O)([O-])[O-])[C@@H](O)[C@H]1O.O=P([O-])([O-])O.[H+]
Status: approved, transport across a membrane, chemically balanced.

Enzymes curated in Swiss-Prot (12 proteins, 6 organisms):
- Homo sapiens (Human): ATP10A, Phospholipid-transporting ATPase VA (O60312; physiological direction left-to-right; experimental; PMID:30530492); ATP10B, Phospholipid-transporting ATPase VB (O94823; physiological direction left-to-right; experimental; PMID:32172343); ATP10D, Phospholipid-transporting ATPase VD (Q9P241; physiological direction left-to-right; experimental; PMID:30530492)
- Macaca fascicularis (Crab-eating macaque) (Cynomolgus monkey): ATP10D, Phospholipid-transporting ATPase VD (Q9GKS6; physiological direction left-to-right; by similarity)
- Mus musculus (Mouse): Atp10b, Phospholipid-transporting ATPase VB (B1AWN4; physiological direction left-to-right; by similarity); Atp10a, Phospholipid-transporting ATPase VA (O54827; physiological direction left-to-right; by similarity); Atp10d, Phospholipid-transporting ATPase VD (Q8K2X1; physiological direction left-to-right; by similarity)
- Saccharomyces cerevisiae (strain ATCC 204508 / S288c) (Baker's yeast): DNF1, Phospholipid-transporting ATPase DNF1 (P32660; physiological direction left-to-right; curator inference; PMID:33060204, PMID:33320091); DNF2, Phospholipid-transporting ATPase DNF2 (Q12675; physiological direction left-to-right; curator inference; PMID:33060204, PMID:33320091)
- Schizosaccharomyces pombe (strain 972 / ATCC 24843) (Fission yeast): SPAC4F10.16c, Phospholipid-transporting ATPase C4F10.16c (O36028; physiological direction left-to-right; by similarity); dnf2, Phospholipid-transporting ATPase dnf2 (Q09891; physiological direction left-to-right; by similarity)
- Thermochaetoides thermophila (strain DSM 1495 / CBS 144.50 / DAOM 24625 / IMI 039719) (Chaetomium thermophilum): DNF1, Phospholipid-transporting ATPase DNF1 (G0S196; physiological direction left-to-right; by similarity)

Literature: PMID:30530492, PMID:32172343
